SMAP1
Organism: Homo sapiens
Identifier: Q8IYB5
Protein name: Stromal membrane-associated protein 1

Regulation collected from pathway and interaction resources:
1. ARF6 (ADP-ribosylation factor 6) acts on SMAP1 [CellTalkDB; PMID 15659652]
2. FOXP3 (Forkhead box protein P3) regulates transcription of SMAP1 [HTRIdb; PMID 20554955]

Intercellular roles and location: adhesion, cell adhesion, intracellular, plasma membrane, receptor